CTP biosynthesis via de novo pathway in Photorhabdus laumondii subsp. laumondii (strain DSM 15139 / CIP 105565 / TT01) (Photorhabdus luminescens subsp. laumondii)

Class: Pyrimidine metabolism

Sub-pathway: UDP from UMP (UMPK route)
Step 1 of 1: Uridylate kinase, gene pyrH (plu0674), UniProt Q7N8P5, EC 2.7.4.22
  UMP + ATP = UDP + ADP [RHEA:24400]
  Regulation: Allosterically activated by GTP. Inhibited by UTP.
  Location: Cytoplasm
  Evidence for the pathway: by sequence model

Sub-pathway: CTP from UDP
Step 2 of 2: CTP synthase, gene pyrG (plu0912), UniProt Q7N836, EC 6.3.4.2
  UTP + L-glutamine + ATP + H2O = CTP + L-glutamate + ADP + phosphate + 2 H(+) [RHEA:26426]
  L-glutamine + H2O = L-glutamate + NH4(+) [RHEA:15889]
  UTP + NH4(+) + ATP = CTP + ADP + phosphate + 2 H(+) [RHEA:16597]
  Regulation: Allosterically activated by GTP, when glutamine is the substrate; GTP has no effect on the reaction when ammonia is the substrate. The allosteric effector GTP functions by stabilizing the protein conformation that binds the tetrahedral intermediate(s) formed during glutamine hydrolysis. Inhibited by the product CTP, via allosteric rather than competitive inhibition.
  Evidence for the pathway: by sequence model
